Riboflavin biosynthesis in Chloroflexus aurantiacus (strain ATCC 29366 / DSM 635 / J-10-fl)

Class: Cofactor biosynthesis

Sub-pathway: riboflavin from 2-hydroxy-3-oxobutyl phosphate and 5-amino-6-(D-ribitylamino)uracil
Step 1 of 2: 6,7-dimethyl-8-ribityllumazine synthase, gene ribH (Caur_2202), UniProt A9WFR1, EC 2.5.1.78
  (2S)-2-hydroxy-3-oxobutyl phosphate + 5-amino-6-(D-ribitylamino)uracil = 6,7-dimethyl-8-(1-D-ribityl)lumazine + phosphate + 2 H2O + H(+) [RHEA:26152]
  Evidence for the pathway: by sequence model
